One subsystem of iPC815, a genome-scale metabolic model of Yersinia pestis CO92: 2 reactions.

1. Thiosulfate Reductase, EC 2.8.1.3
   2 Reduced glutathione + Thiosulfate ⇌ Oxidized glutathione + Hydrogen sulfide + Sulfite  (cytosol)

2. PAPSSH, EC 3.6.2.2
   2 H+ + Adenosine 3',5'-bisphosphate + Sulfate ⇌ H2O + 3'-Phosphoadenylyl sulfate  (cytosol)

Subsystem: Sulfur Metabolism